RHEA:89587: (8R)-hydroperoxy-(9Z)-octadecenoate = (7S,8S)-dihydroxy-(9Z)-octadecenoate

Left side:
- (8R)-hydroperoxy-(9Z)-octadecenoate [8(R)-HPOME(1−)]: CHEBI:194403; formula C18H33O4, charge -1; SMILES CCCCCCCC/C=C\[C@@H](CCCCCCC(=O)[O-])OO
Right side:
- (7S,8S)-dihydroxy-(9Z)-octadecenoate [7(S),8(S)-DiHOME(1−)]: CHEBI:747864; formula C18H33O4, charge -1
Status: approved, chemically balanced.

Literature: PMID:26438098
